Beta-1 adrenergic receptor (ADRB1, UniProt P08588)

Organism: Homo sapiens

Function
Beta-adrenergic receptors mediate the catecholamine- induced activation of adenylate cyclase through the action of G proteins. This receptor binds epinephrine and norepinephrine with approximately equal affinity